Tricarboxylic acid cycle in Shigella boydii serotype 18 (strain CDC 3083-94 / BS512)

Class: Carbohydrate metabolism

Sub-pathway: oxaloacetate from (S)-malate (quinone route)
Step 1 of 1: Probable malate:quinone oxidoreductase, gene mqo (SbBS512_E0730), UniProt B2TV25, EC 1.1.5.4
  (S)-malate + a quinone = a quinol + oxaloacetate [RHEA:46012]
  Cofactors: FAD
  Evidence for the pathway: by sequence model

Sub-pathway: succinate from succinyl-CoA (ligase route)
Step 1 of 1: Succinate--CoA ligase [ADP-forming] subunit beta, gene sucC (SbBS512_E0647), UniProt B2TUB2, EC 6.2.1.5
  succinyl-CoA + ADP + phosphate => succinate + ATP + CoA [RHEA:17661]
  succinyl-CoA + GDP + phosphate => GTP + succinate + CoA [RHEA:22120]
  Cofactors: Mg(2+)
  Function: Succinyl-CoA synthetase functions in the citric acid cycle (TCA), coupling the hydrolysis of succinyl-CoA to the synthesis of either ATP or GTP and thus represents the only step of substrate-level phosphorylation in the TCA. The beta subunit provides nucleotide specificity of the enzyme and binds the substrate succinate, while the binding sites for coenzyme A and phosphate are found in the alpha subunit.
  Evidence for the pathway: by sequence model
